A KEGG ortholog group

[Functional classification]
- KEGG Orthology (KO) > Brite Hierarchies > Protein families: genetic information processing > Transcription factors
- Transcription factors > Prokaryotic type > Helix-turn-helix > TetR/AcrR family

Name of this ortholog: TetR/AcrR family transcriptional regulator, repressor of the ameABC operon
KEGG ortholog K18905
Symbol: ameR, rmiR

[Cross-references]
- COG: COG1309

[References]
- Peng WT and Nester EW. Characterization of a putative RND-type efflux system in Agrobacterium tumefaciens. Gene 270:245-52 (2001) doi:10.1016/S0378-1119(01)00468-1
- Hernandez-Mendoza A et al. Diminished redundancy of outer membrane factor proteins in rhizobiales: a nodT homolog is essential for free-living Rhizobium etli. J Mol Microbiol Biotechnol 13:22-34 (2007) doi:10.1159/000103594
